ZNF212 (Homo sapiens): relations recorded in Comparative Toxicogenomics Database

ZNF212 is affected by 2-methylcholine [PMID 21179406]; Arsenic [PMID 25304211]; N(alpha)-methyl-L-tryptophan [PMID 31054353]; Resveratrol [PMID 23557933]; Selenium [PMID 19244175]; Vitamin E [PMID 19244175]; benzo[a]pyrene [PMID 27901495]; ethyl methanesulfonate [PMID 23649840]; formaldehyde [PMID 23649840]; fulvestrant [PMID 31601247]; methyl methanesulfonate [PMID 23649840]; silicon dioxide [PMID 25351596]; urethane [PMID 28818685].